Molecular basis for autoinhibition of RIAM regulated by FAK in integrin activation.
Source: Biofactoid, through Pathway Commons. Organism: Homo sapiens.
These relations were computed from reaction records, so a cited paper may support only one of the underlying steps.

Relations between its molecules:
- asperaculane G affects RAP1A.
- PTK2 controls phosphorylation of APBB1IP.

Genes (3): APBB1IP, PTK2, RAP1A
Small molecules (1): asperaculane G